Organism: Homo sapiens
Source: UniProt tissue, tissue

Members (10):
1. ALPK2, APELA, ATP2A2, FNBP1, KLF15, MTUS2, NR3C2, PLA2G3, PTP4A3, SFRP4

Category: Cardiomyocytes